Curated chemical-gene interactions, Comparative Toxicogenomics Database
Organism: Homo sapiens

The compound results in increased expression of mRNA:
- CYP1A1, IL6 (PMID 20106948)

The compound results in increased activity of protein:
- CYP1A1 (PMID 20106948)

The compound results in decreased secretion of protein:
- FGF1 (PMID 16392031)

Interactions in context:
- the compound inhibits the reaction [ABCB11 protein results in increased uptake of Taurocholic Acid] (PMID 30639138)
- the compound inhibits the reaction [ABCC4 protein results in increased export of Methotrexate] (PMID 21483698)
- the compound inhibits the reaction [ABCG2 protein results in increased export of estrone sulfate] (PMID 21483698)
- AHR protein affects the reaction [[the compound co-treated with IL1B protein] results in increased expression of CYP1A1 mRNA] (PMID 20106948)
- AHR protein affects the reaction [[the compound co-treated with IL1B protein] results in increased expression of IL6 mRNA] (PMID 20106948)
- the compound binds to and results in increased activity of AHR protein (PMID 20106948)
- [the compound co-treated with IL1B protein] results in increased expression of CYP1A1 mRNA (PMID 20106948)
- the compound binds to and results in increased activity of GPR35 protein (PMID 20826425)
- IL1B protein promotes the reaction [the compound results in increased expression of IL6 mRNA] (PMID 20106948)
- the compound inhibits the reaction [[INS protein co-treated with Glucose] results in decreased chemical synthesis of Nitric Oxide] (PMID 28951307)
- the compound inhibits the reaction [[INS protein co-treated with Glucose] results in decreased expression of SLC2A3 protein] (PMID 28951307)

Effects on cell and tissue processes:
- the compound results in decreased ATP biosynthetic process, in Hepatocytes, Cells, Cultured (PMID 30639138)
- the compound results in decreased cell growth, in Hepatocytes, Cells, Cultured (PMID 30639138)
- the compound inhibits the reaction [[INS protein co-treated with Glucose] results in decreased cell redox homeostasis], in Neural Stem Cells, Cell Line, Tumor (PMID 28951307)
- the compound results in decreased cellular response to glucose stimulus, in Neural Stem Cells, Cell Line, Tumor (PMID 28951307)
- [[CHD8 protein affects the susceptibility to Chlorpyrifos] which affects kynurenic acid metabolic process] which affects the abundance of the compound, in Neural Stem Cells, Cell Line (PMID 34259569)
- [[CHD8 protein affects the susceptibility to O,O-diethyl O-3,5,6-trichloro-2-pyridyl phosphate] which affects kynurenic acid metabolic process] which affects the abundance of the compound, in Neural Stem Cells, Cell Line (PMID 34259569)
- the compound inhibits the reaction [[INS protein co-treated with Glucose] results in decreased primary metabolic process], in Neural Stem Cells, Cell Line, Tumor, Mitochondria (PMID 28951307)
- the compound affects regulation of mitochondrial membrane potential, in Hepatocytes, Cells, Cultured (PMID 30639138)

Compound: Kynurenic Acid (MeSH D007736)
